The detection of IL-8 based on RCA and fluorescence probe under hypoxic conditions on the microchip [82]
Review of Microchip Analytical Methods Coupled with Aptamer-Based Signal Amplification Strategies for High-Sensitivity Bioanalytical Applications. Xudong Xue, et al. Biosensors (Basel). 2025 Oct;15(10). PMC12563195, F9

Schematic of the detection of IL-8 based on RCA and fluorescence probe under hypoxic conditions on the microchip [82]. (A) The proposed schematic of the detection method of IL-8. (B) Dual-function microfluidic chip. (C) Hypoxic signal pathway in tumor-derived endothelial cells (TDEC) and human umbilical vein endothelial cells (HUVEC)

Text mining of the figure suggests these Homo sapiens genes: CXCL8, RELA, SYT1, GORASP1, WNK1, FOS, FOSB, JUN, JUNB, JUND, CD40, ARHGEF7, ASCC1, H3P40, NFKB1, RELB, REL, NFKB2, SETD2, CXCR1, CXCR2
